Caption: Mechanism of sarcopenia in patients with cirrhosis. Cirrhosis is characterized by hyperammonemia and reduced levels of BCAAs due to malnutrition. Hyperammonemia suppresses mTOR signaling and promotes autophagy through the GCN2/eIF2α pathway and via myostatin. Together with alcohol and inflammation, hyperammonemia also induces mitochondrial dysfunction, leading to impaired protein synthesis and enhanced protein degradation. Depletion of BCAAs, IGF-1, and testosterone, further inhibits mTOR activity and diminishes protein synthesis. Moreover, leaky gut and adiposity contribute to systemic inflammation, and pro-inflammatory cytokines increase myostatin expression and activate catabolic pathways, ultimately exacerbating sarcopenia. BCAA, branched-chain amino acid; eIF2α, eukaryotic initiation factor 2 alpha; GCN2, general control nonderepressible 2; IGF-1, insulin-like growth factor 1; IL-6, interleukin-6; JAK, Janus kinase; mTOR, mechanistic target of rapamycin; MuRF-1, muscle RING finger protein 1; NF-κB, nuclear factor kappa-lightchain-enhancer of activated B cells; STAT, signal transducer and activator of transcription; TNF-α, tumor necrosis factor alpha
Paper: Burden of malnutrition and sarcopenia in patients with cirrhosis: pathophysiology, assessment, and management. Takao Miwa, et al. Clin Mol Hepatol. 2026 Apr;32(2). PMC13129753, F2
Pathway figure: Sarcopenia in patients with cirrhosis
